MNXR155257: CDP-choline: diacylglycerol choline phosphotransferase (16:1(9Z)/18:0)

Reaction: 1,2-Diacyl-sn-glycerol(16:1(9Z)/18:0) (MNXM1091523) + CDP-choline (MNXM1103046) = Phosphatidylcholine(16:1(9Z)/18:0) (MNXM1093735) + CMP (MNXM1103302)
Not balanced or not checked.

The same reaction in each source database:
- BiGG CHOPT_HDE_STC_c (CDP-choline: diacylglycerol choline phosphotransferase (16:1(9Z)/18:0)): CMP C9H12N3O8P + H+ + Phosphatidylcholine(16:1(9Z)/18:0) = CDPcholine C14H25N4O11P2 + 1,2-Diacyl-sn-glycerol(16:1(9Z)/18:0)
